(gibberellin-44),2-oxoglutarate:oxygen oxidoreductase
KEGG reaction R06322

Equation:
Gibberellin A12 + 2-Oxoglutarate + Oxygen <=> Gibberellin A15 open lactone + Succinate + CO2

Compounds:
- Oxygen (C00007, O2)
- CO2 (C00011, CO2)
- 2-Oxoglutarate (C00026, C5H6O5)
- Succinate (C00042, C4H6O4)
- Gibberellin A12 (C11857, C20H28O4)
- Gibberellin A15 open lactone (C11860, C20H28O5)

Substrate-product pairs:
- Gibberellin A12 / Gibberellin A15 open lactone (RC00257)

Pathways:
- Diterpenoid biosynthesis (map00904)
- Metabolic pathways (map01100)
- Biosynthesis of secondary metabolites (map01110)

Modules:
- Gibberellin A4/A1 biosynthesis, plants, GA12/GA53 => GA4/GA1 (M00928)

Enzymes:
- gibberellin-44 dioxygenase (EC 1.14.11.12)

Orthologs:
- gibberellin-44 dioxygenase (GA20ox, K05282): Arabidopsis GA20OX5, GA20OX4, GA20OX1, GA20OX3, GA20OX2

Comment:
- GA 20-oxidase (2-oxoglutarate dependent dioxygenase),GA20ox

Cross-references:
- RHEA: 60779
